# MERTK
Organism: Homo sapiens
Protein name: Tyrosine-protein kinase Mer

Receptors in cell-cell communication lists:
- GAS6 (Growth arrest-specific protein 6): listed by HPMR (via LIANA); most lists have ligand and receptor the other way round
- IGSF5 (Immunoglobulin superfamily member 5): listed by Cellinker (via LIANA)